# L-demethylnoviosyl transferase
EC 2.4.1.302
Class: Transferases > Glycosyltransferases > Hexosyltransferases
Systematic name: dTDP-4-O-demethyl-beta-L-noviose:novobiocic acid 7-O-[4-O-demethyl-L-noviosyl]transferase
Also called: novM (gene name); dTDP-beta-L-noviose:novobiocic acid 7-O-noviosyltransferase; L-noviosyl transferase

Reaction:
  dTDP-4-O-demethyl-beta-L-noviose + novobiocic acid = dTDP + demethyldecarbamoyl novobiocin

Reactions in KEGG:
  Novobiocic acid + dTDP-5-dimethyl-L-lyxose <=> Demethyldecarbamoylnovobiocin + dTDP (R06770)

Substrates:
  dTDP-4-O-demethyl-beta-L-noviose; novobiocic acid

Products:
  dTDP; demethyldecarbamoyl novobiocin

Pathways:
  Novobiocin biosynthesis (map00401)
  Metabolic pathways (map01100)
  Biosynthesis of secondary metabolites (map01110)

Comment:
  The enzyme is involved in the biosynthesis of the aminocoumarin antibiotic, novobiocin.

Orthologs:
  L-demethylnoviosyl transferase (novM, cloM, K12711)

History:
  EC 2.4.1.302 created 2013, modified 2016

References:
  Freel Meyers CL et al. Initial characterization of novobiocic acid noviosyl transferase activity of NovM in biosynthesis of the antibiotic novobiocin. Biochemistry 42:4179-89 (2003) PMID:12680772
  Albermann C et al. Substrate specificity of NovM: implications for novobiocin biosynthesis and glycorandomization. Org Lett 5:933-6 (2003) PMID:12633109
